TMED2: pathway-derived functional interactions
Reactome functional interaction network. Organism: Homo sapiens.

- TMED2 inhibits (-) [inhibition] NOTCH1, NOTCH2, NOTCH3, NOTCH4.
- TMED2 is acted on by [catalysis] CSNK1D.
- TMED2 is functionally linked, without direction, to [same complex, same reaction] TRAPPC2B.
- TMED2 is functionally linked, without direction, to [same complex, shared input] ACTR10, ACTR1A, ANK1, ANK2, ANK3, ARCN1, ARF4, ARFGAP1, ARFGAP2, ARFGAP3, BET1, BET1L, BNIP1, CAPZA1, CAPZA2, CAPZA3, CAPZB, CD55, CD59, CENPE, COG1, COG2, COG3, COG4, COG5, COG6, COG7, COG8, COPA, COPB1, COPB2, COPE, COPG1, COPG2, COPZ1, COPZ2, DCTN1, DCTN2, DCTN3, DCTN4, DCTN5, DCTN6, DYNC1H1, DYNC1I1, DYNC1I2, DYNC1LI1, DYNC1LI2, DYNLL1, DYNLL2, FOLR1, GBF1, GOLGA2, GOLGB1, GORASP1, GOSR1, GOSR2, INS, KDELR1, KDELR2, KDELR3, KIF11, KIF15, KIF18A, KIF22, KIF23, KIF26A, KIF2A, KIF2B, KIF2C, KIF3A, KIF3B, KIF3C, KIF4A, KIF4B, KIF5A, KIFAP3, KLC1, KLC2, NBAS, RAB1A, RAB1B, RACGAP1, RINT1, SAR1B, SEC13, SEC16A, SEC16B, SEC22B, SEC23A, SEC23IP, SEC24A, SEC24B, SEC24C, SEC24D, SEC31A, SPTA1, SPTAN1, SPTB, SPTBN1, SPTBN2, SPTBN4, SPTBN5, STX18, STX5, SURF4, TFG, TMED10, TMED3, TMED7, TMED9, TMEM115, TRAPPC1, TRAPPC10, TRAPPC2L, TRAPPC3, TRAPPC4, TRAPPC5, TRAPPC6A, TRAPPC6B, TRAPPC9, USE1, USO1, YKT6, ZW10.
- TMED2 is functionally linked, without direction, to [shared input] SCFD1.